Type 1 diabetes mellitus
KEGG disease H00408
Category: Metabolic disease; Immune system disease; Endocrine disease

The majority of type 1 diabetes mellitus (T1DM) cases are believed to arise from an inflammatory, autoimmune attack against the beta cells in the pancreas, which consequently leads to the failure of insulin-mediated blood glucose regulation in the body. T1DM signs and symptoms can come on quickly and may include increased thirst and frequent urination, fatigue, weight loss and so on. It is recognized that both genetic and environmental determinants are important in defining disease risk. The HLA class II genes are most strongly associated with T1DM. Another plausible candidate genes are INS, CTLA4 and PTPN22. The disease may be a result of variations in several susceptibility genes, with the majority only contributing weak effects.

Genes
* (T1D2) INS (insulin)
* (T1D5) SUMO4 (small ubiquitin like modifier 4)
* (T1D10) IL2RA (interleukin 2 receptor subunit alpha)
* (T1D12) CTLA4 (cytotoxic T-lymphocyte associated protein 4)
* (T1D20) HNF1A (HNF1 homeobox A)
* (T1D22) CCR5 (C-C motif chemokine receptor 5)
* HLA-DRB1 (major histocompatibility complex, class II, DR beta 1)
* HLA-DQB1 (major histocompatibility complex, class II, DQ beta 1)
* HLA-DQA1 (major histocompatibility complex, class II, DQ alpha 1)
* PTPN22 (protein tyrosine phosphatase non-receptor type 22)
* PTPN2 (protein tyrosine phosphatase non-receptor type 2)
* ERBB3 (erb-b2 receptor tyrosine kinase 3)
* IL2 - IL21 (interleukin 2; interleukin 21)
* IFIH1 (interferon induced with helicase C domain 1)
* CLEC16A (C-type lectin domain containing 16A)
* BACH2 (BACH transcriptional regulator 2)
* CTSH (cathepsin H)
* SH2B3 (SH2B adaptor protein 3)
* C12orf30 (N-alpha-acetyltransferase 25, NatB auxiliary subunit)
* CD226 (CD226 molecule)
* ITPR3 (inositol 1,4,5-trisphosphate receptor type 3)
* CYP27B1 (cytochrome P450 family 27 subfamily B member 1)

Pathways
* Th17 cell differentiation (hsa04659)
* Th1 and Th2 cell differentiation (hsa04658)
* Intestinal immune network for IgA production (hsa04672)
* Cytokine-cytokine receptor interaction (hsa04060)
* JAK-STAT signaling pathway (hsa04630)
* PI3K-Akt signaling pathway (hsa04151)

Networks
* Hormone/cytokine signaling (nt06325)

Drugs
* Insulin human
* Insulin lispro
* Insulin aspart
* Insulin glulisine
* Insulin glargine
* Insulin detemir
* Insulin degludec
* Pramlintide acetate
* Teplizumab
* Donislecel
* Dasiglucagon
* Dasiglucagon hydrochloride

Disease pathway maps
* Type I diabetes mellitus (hsa04940)

Classification
* Human diseases in ICD-11 classification > 05 Endocrine, nutritional or metabolic diseases > Endocrine diseases > Diabetes mellitus > 5A10  Type 1 diabetes mellitus
* Pathway-based classification of diseases > Endocrine system > nt06325  Hormone/cytokine signaling

Cross-references
* ICD-11: 5A10
* MeSH: D003922
* OMIM: 125852 600320 601942 601388 612520 612522 222100

References
* Concannon P et al. Genetics of type 1A diabetes. N Engl J Med 360:1646-54 (2009) doi:10.1056/NEJMra0808284
* Ounissi-Benkalha H and Polychronakos C. The molecular genetics of type 1 diabetes: new genes and emerging mechanisms. Trends Mol Med 14:268-75 (2008) doi:10.1016/j.molmed.2008.04.002
* Molven A et al. Mutations in the insulin gene can cause MODY and autoantibody-negative type 1 diabetes. Diabetes 57:1131-5 (2008) PMID:18192540 [INS]
* Guo D et al. A functional variant of SUMO4, a new I kappa B alpha modifier, is associated with type 1 diabetes. Nat Genet 36:837-41 (2004) PMID:15247916 [SUMO4]
* Vella A et al. Localization of a type 1 diabetes locus in the IL2RA/CD25 region by use of tag single-nucleotide polymorphisms. Am J Hum Genet 76:773-9 (2005) PMID:15776395 [IL2RA]
* Nistico L et al. The CTLA-4 gene region of chromosome 2q33 is linked to, and associated with, type 1 diabetes. Belgian Diabetes Registry. Hum Mol Genet 5:1075-80 (1996) PMID:8817351 [CTLA4]
* Yamada S et al. Identification of mutations in the hepatocyte nuclear factor (HNF)-1 alpha gene in Japanese subjects with IDDM. Diabetes 46:1643-7 (1997) PMID:9313763 [HNF1A]
* Smyth DJ et al. Shared and distinct genetic variants in type 1 diabetes and celiac disease. N Engl J Med 359:2767-77 (2008) PMID:19073967 [CCR5]
* Rohana AG et al. HLA-DQA1, -DQB1 and -DRB1 gene polymorphism--in Malay type 1 diabetes mellitus patients and their use for risk prediction. Med J Malaysia 66:133-7 (2011) PMID:22106694 [HLA-DRB1 HLA-DQB1 HLA-DQA1]
* Liu HW et al. Association of PTPN22 gene polymorphism with type 1 diabetes mellitus in Chinese children and adolescents. Genet Mol Res 14:63-8 (2015) PMID:25729936 [PTPN22]
* Peng H et al. Genetic Variants of PTPN2 Gene in Chinese Children with Type 1 Diabetes Mellitus. Med Sci Monit 21:2653-8 (2015) PMID:26344020 [PTPN2]
* Lemos NE et al. The rs2292239 polymorphism in ERBB3 gene is associated with risk for type 1 diabetes mellitus in a Brazilian population. Gene 644:122-128 (2018) PMID:29109006 [ERBB3]
* Khalil RG et al. Association of interleukin-2, interleukin-21 and interleukin-23 with hyperlipidemia in pediatric type 1 diabetes. Mol Biol Rep 48:5421-5433 (2021) PMID:34328597 [IL2 IL21]
* Jermendy A et al. Association between interferon-induced helicase (IFIH1) rs1990760 polymorphism and seasonal variation in the onset of type 1 diabetes mellitus. Pediatr Diabetes 19:300-304 (2018) PMID:28929635 [IFIH1]
* Gingerich MA et al. Clarifying the function of genes at the chromosome 16p13 locus in type 1 diabetes: CLEC16A and DEXI. Genes Immun 21:79-82 (2020) PMID:31570815 [CLEC16A]
* Dieter C et al. The rs11755527 polymorphism in the BACH2 gene and type 1 diabetes mellitus: case control study in a Brazilian population. Arch Endocrinol Metab 64:138-143 (2020) PMID:32236312 [BACH2]
* Floyel T et al. CTSH regulates beta-cell function and disease progression in newly diagnosed type 1 diabetes patients. Proc Natl Acad Sci U S A 111:10305-10 (2014) PMID:24982147 [CTSH]
* Lavrikova EY et al. The carriage of the type 1 diabetes-associated R262W variant of human LNK correlates with increased proliferation of peripheral blood monocytes in diabetic patients. Pediatr Diabetes 12:127-32 (2011) PMID:20546165 [SH2B3]
* Douroudis K et al. Allelic variants in the PHTF1-PTPN22, C12orf30 and CD226 regions as candidate susceptibility factors for the type 1 diabetes in the Estonian population. BMC Med Genet 11:11 (2010) PMID:20089178 [PTPN22 C12orf30 CD226]
* Abu El-Ella SS et al. CD226 gene polymorphism (rs763361 C>T) is associated with susceptibility to type 1 diabetes mellitus among Egyptian children. Arch Pediatr 25:378-382 (2018) PMID:30145014 [CD226]
* Qu HQ et al. The association between type 1 diabetes and the ITPR3 gene polymorphism due to linkage disequilibrium with HLA class II. Genes Immun 9:264-6 (2008) PMID:18340361 [ITPR3]
* Lopez ER et al. CYP27B1 polymorphisms variants are associated with type 1 diabetes mellitus in Germans. J Steroid Biochem Mol Biol 89-90:155-7 (2004) PMID:15225764 [CYP27B1]
